RHEA:74095: lipopolysaccharide heptosyltransferase III

Enzyme classification: EC 2.4.99.25, lipopolysaccharide heptosyltransferase III
Equation: an L-alpha-D-Hep-(1->3)-4-O-phospho-L-alpha-D-Hep-(1->5)-[alpha-Kdo-(2->4)]-alpha-Kdo-(2->6)-lipid A + ADP-L-glycero-beta-D-manno-heptose = an L-alpha-D-Hep-(1->7)-L-alpha-D-Hep-(1->3)-4-O-phospho-L-alpha-D-Hep-(1->5)-[alpha-Kdo-(2->4)]-alpha-Kdo-(2->6)-lipid A + ADP + H(+)
Participants:
- an L-alpha-D-Hep-(1->3)-4-O-phospho-L-alpha-D-Hep-(1->5)-[alpha-Kdo-(2->4)]-alpha-Kdo-(2->6)-lipid A [an L-α-D-Hep-(1→3)-4-O-phospho-L-α-D-Hep-(1→5)-[α-Kdo-(2→4)]-α-Kdo-(2→6)-lipid A(8−)]: CHEBI:193070; formula C56H77N2O54P3R6, charge -8; SMILES *C(=O)O[C@H](*)CC(=O)N[C@H]1[C@H](OC[C@H]2O[C@H](OP(=O)([O-])[O-])[C@H](NC(=O)C[C@@H](*)O)[C@@H](OC(=O)C[C@@H](*)O)[C@@H]2O)O[C@H](CO[C@]2(C(=O)[O-])C[C@@H](O[C@]3(C(=O)[O-])C[C@@H](O)[C@@H](O)[C@@H]([C@H](O)CO)O3)[C@@H](O[C@H]3O[C@H]([C@@H](O)CO)[C@@H](OP(=O)([O-])[O-])[C@H](O[C@H]4O[C@H]([C@@H](O)CO)[C@@H](O)[C@H](O)[C@@H]4O)[C@@H]3O)[C@@H]([C@H](O)CO)O2)[C@@H](OP(=O)([O-])[O-])[C@@H]1OC(=O)C[C@@H](*)OC(*)=O
- ADP-L-glycero-beta-D-manno-heptose [ADP-L-glycero-β-D-manno-heptose(2−)]: CHEBI:61506; formula C17H25N5O16P2, charge -2; SMILES Nc1ncnc2c1ncn2[C@@H]1O[C@H](COP(=O)([O-])OP(=O)([O-])O[C@@H]2O[C@H]([C@@H](O)CO)[C@@H](O)[C@H](O)[C@@H]2O)[C@@H](O)[C@H]1O
- an L-alpha-D-Hep-(1->7)-L-alpha-D-Hep-(1->3)-4-O-phospho-L-alpha-D-Hep-(1->5)-[alpha-Kdo-(2->4)]-alpha-Kdo-(2->6)-lipid A [an L-α-D-Hep-(1→7)-L-α-D-Hep-(1→3)-4-O-phospho-L-α-D-Hep-(1→5)-[α-Kdo-(2→4)]-α-Kdo-(2→6)-lipid A(8−)]: CHEBI:193071; formula C63H89N2O60P3R6, charge -8; SMILES *C(=O)O[C@H](*)CC(=O)N[C@H]1[C@H](OC[C@H]2O[C@H](OP(=O)([O-])[O-])[C@H](NC(=O)C[C@@H](*)O)[C@@H](OC(=O)C[C@@H](*)O)[C@@H]2O)O[C@H](CO[C@]2(C(=O)[O-])C[C@@H](O[C@]3(C(=O)[O-])C[C@@H](O)[C@@H](O)[C@@H]([C@H](O)CO)O3)[C@@H](O[C@H]3O[C@H]([C@@H](O)CO[C@H]4O[C@H]([C@@H](O)CO)[C@@H](O)[C@H](O)[C@@H]4O)[C@@H](OP(=O)([O-])[O-])[C@H](O[C@H]4O[C@H]([C@@H](O)CO)[C@@H](O)[C@H](O)[C@@H]4O)[C@@H]3O)[C@@H]([C@H](O)CO)O2)[C@@H](OP(=O)([O-])[O-])[C@@H]1OC(=O)C[C@@H](*)OC(*)=O
- ADP [ADP(3−)]: CHEBI:456216; formula C10H12N5O10P2, charge -3; SMILES Nc1ncnc2c1ncn2[C@@H]1O[C@H](COP(=O)([O-])OP(=O)([O-])[O-])[C@@H](O)[C@H]1O
- H(+) [hydron]: CHEBI:15378; formula H, charge 1; SMILES [H+]
Reaction SMILES (left to right): *C(=O)O[C@H](*)CC(=O)N[C@H]1[C@H](OC[C@H]2O[C@H](OP(=O)([O-])[O-])[C@H](NC(=O)C[C@@H](*)O)[C@@H](OC(=O)C[C@@H](*)O)[C@@H]2O)O[C@H](CO[C@]2(C(=O)[O-])C[C@@H](O[C@]3(C(=O)[O-])C[C@@H](O)[C@@H](O)[C@@]([H])([C@H](O)CO)O3)[C@@H](O[C@H]3O[C@]([H])([C@@H](O)CO)[C@@H](OP(=O)([O-])[O-])[C@H](O[C@H]4O[C@]([H])([C@@H](O)CO)[C@@H](O)[C@H](O)[C@@H]4O)[C@@H]3O)[C@@]([H])([C@H](O)CO)O2)[C@@H](OP(=O)([O-])[O-])[C@@H]1OC(=O)C[C@@H](*)OC(*)=O.[H][C@]1([C@@H](O)CO)O[C@@H](OP(=O)([O-])OP(=O)([O-])OC[C@H]2O[C@@H](N3C=NC4=C(N)N=CN=C43)[C@H](O)[C@@H]2O)[C@@H](O)[C@@H](O)[C@@H]1O>>*C(=O)O[C@H](*)CC(=O)N[C@H]1[C@H](OC[C@H]2O[C@H](OP(=O)([O-])[O-])[C@H](NC(=O)C[C@@H](*)O)[C@@H](OC(=O)C[C@@H](*)O)[C@@H]2O)O[C@H](CO[C@]2(C(=O)[O-])C[C@@H](O[C@]3(C(=O)[O-])C[C@@H](O)[C@@H](O)[C@@]([H])([C@H](O)CO)O3)[C@@H](O[C@H]3O[C@]([H])([C@@H](O)CO[C@H]4O[C@]([H])([C@@H](O)CO)[C@@H](O)[C@H](O)[C@@H]4O)[C@@H](OP(=O)([O-])[O-])[C@H](O[C@H]4O[C@]([H])([C@@H](O)CO)[C@@H](O)[C@H](O)[C@@H]4O)[C@@H]3O)[C@@]([H])([C@H](O)CO)O2)[C@@H](OP(=O)([O-])[O-])[C@@H]1OC(=O)C[C@@H](*)OC(*)=O.NC1=NC=NC2=C1N=CN2[C@@H]1O[C@H](COP(=O)([O-])OP(=O)([O-])[O-])[C@@H](O)[C@H]1O.[H+]
Status: approved, chemically balanced.
Cross-references: MetaCyc RXN-22479; KEGG R13005
General form of 1 reaction(s):
- L-alpha-D-Hep-(1->3)-4-O-phospho-L-alpha-D-Hep-(1->5)-[alpha-Kdo-(2->4)]-alpha-Kdo-(2->6)-lipid A (E. coli) + ADP-L-glycero-beta-D-manno-heptose = L-alpha-D-Hep-(1->7)-L-alpha-D-Hep-(1->3)-4-O-phospho-L-alpha-D-Hep-(1->5)-[alpha-Kdo-(2->4)]-alpha-Kdo-(2->6)-lipid A (E. coli) + ADP + H(+) (RHEA:74099)

Enzymes curated in Swiss-Prot (2 proteins, 2 organisms):
- Escherichia coli: waaQ, Lipopolysaccharide heptosyltransferase 3 (Q9R9D5; experimental; PMID:9756860)
- Escherichia coli (strain K12): waaQ, Lipopolysaccharide heptosyltransferase 3 (P25742; experimental; PMID:25957775)

Literature: PMID:25957775
